Organism: Homo sapiens
EC: 2.4.2.-
Location: Nucleus (Probable)
General function: Involved in NAD+ ADP-ribosyltransferase activity
Specific function: Transcriptional repressor. Has ADP-ribosyltransferase activity.
Domains: PARP (PF00644), A1pp; (PF01661)

## Reactions
NAD+(ADP-D-ribosyl)(n)-acceptor = Niacinamide + (ADP-D-ribosyl)(n + 1)-acceptor (experimental data)

## Associated metabolites
NAD; Niacinamide

## Gene Ontology
Biological process: transcription, DNA-dependent; regulation of transcription, DNA-dependent
Cellular component: nucleus
Function: catalytic activity; nad+ adp-ribosyltransferase activity; transferase activity, transferring pentosyl groups; transferase activity, transferring glycosyl groups; transferase activity
Molecular function: NAD+ ADP-ribosyltransferase activity

## References
PMID 14702039, PMID 15489334, PMID 16061477

Protein: Poly [ADP-ribose] polymerase 15 (gene PARP15, UniProt Q460N3, HMDBP08871, locus 3q21.1); also called B-aggressive lymphoma protein 3, PARP-15, ADP-ribosyltransferase diphtheria toxin-like 7, ARTD7